Organism: Bos taurus
Type: enzyme
General function: Involved in collagen binding

Associated metabolites
Heparin

Protein: LOC789567 protein (gene LOC789567, UniProt A6H7H3, BMDBP01390)